Relations of Homo sapiens ZNF295-AS1 in Comparative Toxicogenomics Database, through Pathway Commons

ZNF295-AS1 is affected by Aflatoxin B2 alpha [PMID 30157460]; S-(1,2-dichlorovinyl)-L-cysteine [PMID 35811015]; benzo[a]pyrene [PMID 20064835, 27901495, 30157460]; lipopolysaccharide [PMID 35811015]; perfluorooctanoic acid [PMID 36326898]; rotenone [PMID 29955902]; valproic acid [PMID 29154799].